Pathway figure: PPP dysfunction and impaired neutrophil effector responses in G6PD deficiency
Paper: Insights into Neutrophil Dysfunction in Inherited Metabolic Disorders. Anja Wolf, et al. J Innate Immun. 2026;18(1). PMC13282112, F4

Caption: PPP dysfunction and impaired neutrophil effector responses in G6PD deficiency. In G6PD-deficient neutrophils, glucose uptake and phosphorylation generate G6P, but impaired G6PD activity limits flux through the oxPPP. Reduced NADPH production compromises the regeneration of reduced GSH and limits NADPH availability for the NOX2 complex, leading to diminished ROS production. Attenuated PPP activity and redox imbalance impair neutrophil effector functions, including NET formation. Figure created with BioRender (BioRender.com). NOX2, NADPH oxidase complex 2; oxPPP, oxidative pentose phosphate pathway
